Drug: Clinofibrate (JP18/INN)
KEGG drug D01300
Also called: Lipoclin (TN)

## Properties
* Formula: C28H36O6
* Exact mass: 468.2512
* Mol weight: 468.5818

## Efficacy
* Antihyperlipidemic, Triglyceride synthesis inhibitor

## Interactions
* Drug interaction

## Class
* Hypolipidemic agent
* DG01946  Hypolipidemic agent
* DG01733  PPAR alpha agonist
* DG01547  Fibrate

## Classification
* Drug groups > Hypolipidemic agent > DG01946  Hypolipidemic agent > DG01733  PPAR alpha agonist > DG01547  Fibrate
* Drugs listed in the Japanese Pharmacopoeia > Chemicals

## Comment
* Clofibrate derivative

## Cross-references
* CAS: 30299-08-2
* PubChem: 7848363
* ChEBI: 31412
* LigandBox: D01300
* NIKKAJI: J3.174G
